MNXR130553: flavin-containing monooxygenase

Reaction: S-Benzyl-L-cysteine S-oxide (MNXM169056) + NADP(+) (MNXM5) + H2O (WATER) = O2 (MNXM735438) + NADPH (MNXM738702) + S-benzyl-L-cysteine (MNXM81278)
Not balanced or not checked.
Compounds:
- S-Benzyl-L-cysteine S-oxide (MNXM169056; sabiorkM:26635)
- NADP(+) (MNXM5; chebi:58349), C21H25N7O17P3, charge -3, SMILES NC(=O)C1=CC=C[N+]([C@@H]2O[C@H](COP(=O)([O-])OP(=O)([O-])OC[C@H]3O[C@@H](N4C=NC5=C4N=CN=C5N)[C@H](OP(=O)([O-])[O-])[C@@H]3O)[C@@H](O)[C@H]2O)=C1
- H2O (WATER; mnx:WATER), H2O, charge 0, SMILES [H]O[H]
- O2 (MNXM735438; chebi:15379), O2, charge 0, SMILES O=O
- NADPH (MNXM738702; chebi:57783), C21H26N7O17P3, charge -4, SMILES NC(=O)C1=CN([C@@H]2O[C@H](COP(=O)([O-])OP(=O)([O-])OC[C@H]3O[C@@H](N4C=NC5=C4N=CN=C5N)[C@H](OP(=O)([O-])[O-])[C@@H]3O)[C@@H](O)[C@H]2O)C=CC1
- S-benzyl-L-cysteine (MNXM81278; chebi:145803), C10H13NO2S, charge 0, SMILES [NH3+][C@@H](CSCC1=CC=CC=C1)C(=O)[O-]
EC numbers: 1.14.13.8 (flavin-containing monooxygenase)

The same reaction in each source database:
- SABIO-RK 11502: H+ + NADPH + O2 + S-Benzyl-L-cysteine = H2O + NADP+ + S-Benzyl-L-cysteine S-oxide
